MNXR193199: D-4-hydroxyphenylglycine transaminase

Reaction: 2-oxoglutarate + D-alpha-phenylglycine = L-glutamate + phenylglyoxylate
Mass and charge balanced.
Compounds:
- 2-oxoglutarate (MNXM1368744; chebi:16810), C5H4O5, charge -2, SMILES O=C([O-])CCC(=O)C(=O)[O-]
- D-alpha-phenylglycine (MNXM1371218; chebi:77399), C8H9NO2, charge 0, SMILES [NH3+][C@@H](C(=O)[O-])C1=CC=CC=C1
- L-glutamate (MNXM741173; chebi:29985), C5H8NO4, charge -1, SMILES [NH3+][C@@H](CCC(=O)[O-])C(=O)[O-]
- phenylglyoxylate (MNXM764; chebi:36656), C8H5O3, charge -1, SMILES O=C([O-])C(=O)C1=CC=CC=C1
EC numbers: 2.6.1.72 (D-4-hydroxyphenylglycine transaminase)

The same reaction in each source database:
- MetaCyc RXN-21531: 2-oxoglutarate + D-phenylglycine <=> L-glutamate + phenylglyoxylate
